Type: protein
Organism: Homo sapiens

Targets:
- [this protein] up-regulates ACVR1 by binding. PMID 14746809
- [this protein] up-regulates BMPR1B by binding. PMID 14746809

Regulator: AMHR2
Identifier: Q16671
Protein name: Anti-Muellerian hormone type-2 receptor